Regulated entity: PAM
Type: protein
Organism: Homo sapiens
Identifier: P19021
Protein name: Peptidyl-glycine alpha-amidating monooxygenase

Curated causal relations that act on it:
UHMK1 (Serine/threonine-protein kinase Kist) acts, with unknown effect, on PAM by phosphorylation at Ser946 (DRLSTEGsDQEKEDD).
  Evidence (PMID 10574929; Homo sapiens, COS cell): Although P-CIP2 interacts with stathmin, it does not phosphorylate stathmin. Site-directed mutagenesis, phosphoamino acid analysis, and use of synthetic peptides demonstrate that PAM-Ser(949) is the major site phosphorylated by P-CIP2. B